NEK7
Type: protein
Organism: Homo sapiens
Identifier: Q8TDX7
Protein name: Serine/threonine-protein kinase Nek7

Curated causal relations that act on it:
- NEK9 (Serine/threonine-protein kinase Nek9) up-regulates the activity of NEK7 by phosphorylation at Ser195 (SKTTAAHsLVGTPYY).
  Evidence (PMID 12840024; Homo sapiens, HEK-293 cell): Nercc1 catalyzes the phosphorylation of nek6 (ser206) and the equivalent site on nek7 (ser195), resulting in a 20-25-fold activation of nek6/7 kinase activity